Organism: Mus musculus

Receptors in cell-cell communication lists:
B1AWS8: listed by OmniPath ligrecextra; inhibition; PMID 28396439, 10995770

Ligand: Tie1
Protein name: Tyrosine-protein kinase receptor Tie-1